One subsystem of Recon3D flux-consistent model, a genome-scale metabolic model of Homo sapiens, version 3.01: 152 reactions and 126 genes.

- ATP + CoA + R Total => AMP + Diphosphate + R Total Coenzyme A in the cytosol. R Group Phosphotase 1 (EC 3.1.6.8), no gene assigned.
- ATP + CoA + R Total 2 Position => AMP + Diphosphate + R Total 2 Coenzyme A in the cytosol. R Group Phosphotase 2, no gene assigned.
- ATP + CoA + R Total 3 Position => AMP + Diphosphate + R Total 3 Coenzyme A in the cytosol. R Group Phosphotase 3, no gene assigned.
- 2 Hydrogen Peroxide => Oxygen + 2 H2O in the peroxisome. Catalase A, Peroxisomal (EC 1.11.1.6), encoded by CAT. PMID 18634816, 18634817.
- 7 Isopentenyl Diphosphate + Farnesyl Diphosphate => 7 Diphosphate + All Trans Decaprenyl Diphosphate in the cytosol. Decaprenyl Synthase (EC 2.5.1.91), no gene assigned. PMID 16262699, 10586494. by analogy to other dimethyl transferase rxns. See PMID: 10586494, human interemidate (from C15 ->C50) not explicitly determined yet, however it is known to occur since this pathway is essential in Q10 synthesis. For human metabolism: may be associated w/ GeneID: 23590 TPRT - recheck lit in future IT and NJ
- H2O + CO2 => H+ + Bicarbonate in the mitochondrion. Carboxylic Acid Dissociation (EC 4.2.1.1), encoded by CA5A or CA5B. PMID 10677517.
- H2O + Triphosphate => H+ + Orthophosphate + Diphosphate in the cytosol. Inorganic Triphosphatase (EC 3.6.1.25), no gene assigned. PMID 14802382.
- H2O + Diphosphate => H+ + 2 Orthophosphate in the endoplasmic reticulum. Inorganic Diphosphatase, Endoplasmic Reticulum (EC 3.6.1.1), encoded by G6PC1 or G6PC3 or G6PC2.
- H2O + Diphosphate => H+ + 2 Orthophosphate in the nucleus. Inorganic Diphosphatase, Nuclear (EC 3.6.1.1), no gene assigned.
- Hydrogen Peroxide + Methanol => 2 H2O + Formaldehyde in the cytosol. Peroxidase (Multiple Substrates) (EC 1.11.1.7), encoded by EPX or PRDX6. PMID 10464338. RS/TV (6/3/05) Peroxidases can act on a variety of substrates which are oxidized, not just methanol.
- Reduced Glutathione + Formaldehyde <=> Hydroxymethylglutathione in the cytosol. S- (Hydroxymethyl)Glutathione Synthase (EC 4.4.1.22), no gene assigned.
- NAD+ + Hydroxymethylglutathione <=> H+ + NADH + S-Formylglutathionate in the cytosol. S- (Hydroxymethyl)Glutathione Dehydrogenase (EC 1.1.1.284), encoded by ADH5. PMID 18288723.
- Formaldehyde + 5,6,7,8-Tetrahydrofolate => H2O + 5,10-Methylenetetrahydrofolate in the cytosol. Fldact (EC 3.2.1.18), no gene assigned. PMID 22041191. taken from adipocyte model
- NAD+ + Methanol <=> H+ + NADH + Formaldehyde in the cytosol. Alcohol Dehydrogenase (Methanol) (EC 1.1.1.1), encoded by ADH1A or ADH7 or ADH6 or (ADH1B and ADH1A) or (ADH1B and ADH1C) or ADH5 or ADH4 or (ADH1C and ADH1A) or ADH1B or ADHFE1 or PTGR3 or ADH1C or PTGR3. PMID 11128434, 11762128, 12592711, 9806434.
- Hydrogen Peroxide + Methanol => 2 H2O + Formaldehyde in the lysosome. Peroxidase (Multiple Substrates) (EC 1.11.1.7), encoded by MPO. PMID 10777476, 14972011. RS/TV (6/3/05) Peroxidases can act on a variety of substrates which are oxidized, not just methanol.
- H+ + NADPH + Ubiquinone-10 => NADP+ + Ubiquinol-10 in the cytosol. Thioredoxin (Ubiquinone 10) Reductase (NADPH) (EC 1.8.1.9), encoded by TXNRD1 or TXNRD1 or TXNRD1 or TXNRD1. PMID 12435734, 8577704, 8999974. Xia et al, 2003, JBC, 2141-2146
- H+ + NADH + Ubiquinone-10 => NAD+ + Ubiquinol-10 in the cytosol. Thioredoxin (Ubiquinone 10) Reductase (NADH) (EC 1.8.1.9), encoded by TXNRD1 or TXNRD1 or TXNRD1 or TXNRD1. PMID 12435734, 8577704, 8999974. Xia et al, 2003, JBC, 2141-2146
- 4 H+ + 4 Iron (Fe2+) + Oxygen => 2 H2O + 4 Iron (Fe3+) in the extracellular space. Fe (II):Oxygen Oxidoreductase (EC 1.16.3.1), encoded by CP or (FTL and FTH1 and CP) or (FTMT). PMID 16405854, 2154449, 9162052, 9722559.
- H+ + ATP + Acetate => Diphosphate + Acetyl Adenylate in the cytosol. Acetate:Coa Ligase (AMP-Forming) (EC 6.2.1.1), encoded by ACSS2 or ACSS1. PMID 10843999, 14086739, 238571, 2901103.
- CoA + Acetyl Adenylate => H+ + Acetyl Coenzyme A + AMP in the cytosol. Acetyl Adenylate:Coa Ligase (AMP-Forming) (EC 6.2.1.1), encoded by ACSS2 or ACSS1. PMID 10843999, 14086739, 238571, 2901103.
- Glycine + Succinyl Coenzyme A <=> CoA + 2-Amino-3-Oxoadipate in the mitochondrion. Succinyl Coenzyme A:Glycine C-Succinyl-Transferase (Decarboxylating) (EC 2.3.1.37), encoded by ALAS1 or ALAS2. PMID 7592562.
- H+ + 2-Amino-3-Oxoadipate <=> CO2 + 5-Amino-4-Oxopentanoate in the mitochondrion. Succinyl Coenzyme A:Glycine C-Succinyl-Transferase (Decarboxylating) (EC 2.3.1.37), encoded by ALAS1 or ALAS2. PMID 7592562.
- H2O + Dihydroxyacetone Phosphate <=> Orthophosphate + Glycerone in the extracellular space. Glycerone Phosphate Phosphohydrolase (Alkaline Optimum) (EC 3.1.3.1), encoded by ALPL. PMID 1730777, 3042787.
- NADP+ + Glycerol => H+ + NADPH + D-Glyceraldehyde in the mitochondrion. Glycerol:NADP+ Oxidoreductase (EC 1.1.1.72), encoded by AKR1B1 or AKR1A1. PMID 11716357, 6753936, 6815419, 8916913, 9693960.
- H2O + NAD+ + D-Glyceraldehyde => 2 H+ + NADH + D-Glycerate in the mitochondrion. D-Glyceraldehyde:NAD+ Oxidoreductase (EC 1.2.1.3), encoded by ALDH3A2 or ALDH2 or ALDH1B1 or ALDH9A1 or ALDH7A1. PMID 12705826, 170276, 6189823, 6285247, 8155713.
- ATP + D-Glycerate => H+ + ADP + 3-Phospho-D-Glycerate in the mitochondrion. ATP:(R)-Glycerate 3-Phosphotransferase (EC 2.7.1.31), encoded by GLYCTK. PMID 16753811, 216417, 2537226, 6252205.
- Citrate <=> H2O + Cis-Aconitate in the mitochondrion. Citrate Hydro-Lyase (EC 4.2.1.4), encoded by ACO2 or ACO1. PMID 15263083, 16511074.
- H+ + ATP + Propionate => Diphosphate + Propinol Adenylate in the mitochondrion. Propanoate:Coa Ligase (AMP-Forming) (EC 2.7.7.12), encoded by ACSS3 or ACSS2 or ACSS1. PMID 10843999, 1924964, 2009071, 2884217, 7341659.
- CoA + Propinol Adenylate => H+ + Propanoyl Coenzyme A + AMP in the mitochondrion. Propinol Adenylate:Coa Ligase (AMP-Forming) (EC 6.2.1.17), encoded by ACSS3 or ACSS2 or ACSS1. PMID 10843999, 1924964, 2009071, 2884217, 7341659.
- H2O + Lactose-6P => Orthophosphate + Lactose in the extracellular space. Lactose 6-Phosphate Galactohydrolase (EC 3.2.1.23), encoded by GLB1. PMID 3109378.
- H+ + Pyruvate + Lipoamide => CO2 + S-Acetyldihydrolipoamide in the mitochondrion. Pyruvate:[Dihydrolipoyllysine-Residue Acetyltransferase]-Lipoyllysine 2-Oxidoreductase (Decarboxylating, Acceptor-Acetylating) (EC 1.2.4.1), encoded by (PDHA1 and PDHB) or PDHA2. PMID 18032470, 2323578, 2748588.
- CoA + S-Acetyldihydrolipoamide => Acetyl Coenzyme A + Dihydrolipoamide in the mitochondrion. Acetyl Coenzyme A:Enzyme N6- (Dihydrolipoyl)Lysine S-Acetyltransferase (EC 2.3.1.12), encoded by DLAT. PMID 12108679, 14741190.
- H+ + 3-Methyl-2-Oxobutanoate + Lipoamide => CO2 + S-(2-Methylpropanoyl)-Dihydrolipoamide in the mitochondrion. 3-Methyl-2-Oxobutanoate:[Dihydrolipoyllysine-Residue (2-Methylpropanoyl)Transferase] Lipoyllysine 2-Oxidoreductase (Decarboxylating, Acceptor-2-Methylpropanoylating) (EC 1.2.4.4), encoded by BCKDHA and BCKDHB and TMEM91. PMID 11839747, 12387880, 15576032.
- H+ + 4-Methyl-2-Oxopentanoate + Lipoamide => CO2 + S-(3-Methylbutanoyl)-Dihydrolipoamide in the mitochondrion. 4-Methyl-2-Oxopentanoate:[Dihydrolipoyllysine-Residue (2-Methylpropanoyl)Transferase] Lipoyllysine 2-Oxidoreductase (Decarboxylating, Acceptor-2-Methylpropanoylating) (EC 1.2.4.4), encoded by BCKDHA and BCKDHB and TMEM91. PMID 11839747, 12387880, 15576032.
- CoA + S-(3-Methylbutanoyl)-Dihydrolipoamide => Isovaleryl Coenzyme A + Dihydrolipoamide in the mitochondrion. 3-Methylbutanoyl Coenzyme A:Enzyme N6- (Dihydrolipoyl)Lysine S- (3-Methylbutanoyl)Transferase Valine, Leucine And Isoleucine Degradation (EC 2.3.1.168), encoded by DBT. PMID 1943690.
- H2O + Isomaltose, Brachiose <=> 2 D-Glucose in the extracellular space. Isomaltose 6-Alpha-D-Glucanohydrolase (EC 3.2.1.10), encoded by SI. PMID 17194452.
- ATP + Sedoheptulose 7-Phosphate <=> H+ + ADP + Sedoheptulose 1,7-Bisphosphate in the cytosol. ATP:Sedoheptulose 7-Phosphate 1-Phosphotransferase (EC 2.7.1.11), encoded by PFKL. PMID 4084320, 4272358.
- Sedoheptulose 1,7-Bisphosphate <=> Dihydroxyacetone Phosphate + D-Erythrose 4-Phosphate in the cytosol. Sedoheptulose 1, 7-Bisphosphate D-Glyceraldehyde-3-Phosphate-Lyase Carbon Fixation (EC 4.1.2.13), encoded by ALDOC or ALDOB or ALDOA. PMID 10214945, 2198022, 4052378, 4084320, 6952783.
- Uridine-5'-TrIphosphate + Sedoheptulose 7-Phosphate <=> H+ + Uridine Diphosphate + Sedoheptulose 1,7-Bisphosphate in the cytosol. UTP:Sedoheptulose 7-Phosphate 1-Phosphotransferase (EC 2.7.1.11), encoded by PFKL. PMID 11945275.
- NADP+ + Isocitric Acid => H+ + NADPH + Oxalosuccinate in the mitochondrion. Isocitrate:NADP+ Oxidoreductase (Decarboxylating) (EC 1.1.1.42), encoded by IDH1 or IDH2. PMID 10521434, 16489927, 9866202.
- H+ + Oxalosuccinate => 2-Oxoglutarate + CO2 in the mitochondrion. Oxalosuccinate:NADP+ Oxidoreductase (Decarboxylating) (EC 1.1.1.42), encoded by (IDH3G and IDH3B and IDH3A) or IDH1 or IDH2. PMID 16489927, 9866202.
- NAD+ + Isocitric Acid <=> H+ + NADH + Oxalosuccinate in the mitochondrion. Ec:1.1.1.42, encoded by (IDH3G and IDH3B and IDH3A) or IDH1 or IDH2. PMID 10521434, 16489927, 18484410, 9866202.
- NADP+ + Isocitric Acid <=> H+ + NADPH + Oxalosuccinate in the peroxisome. Isocitrate:NADP+ Oxidoreductase (Decarboxylating) (EC 1.1.1.42), encoded by IDH1 or IDH2. PMID 10521434, 16489927, 9866202.
- H+ + Oxalosuccinate => 2-Oxoglutarate + CO2 in the peroxisome. Oxalosuccinate:NADP+ Oxidoreductase (Decarboxylating) (EC 1.1.1.42), encoded by IDH1 or IDH2. PMID 16489927, 9866202.
- Isocitric Acid => H2O + Cis-Aconitate in the mitochondrion. Isocitrate Hydro-Lyase (EC 4.2.1.3), encoded by ACO2 or ACO1. PMID 15263083, 16511074.
- H+ + 2-Oxoadipate + Lipoamide => CO2 + S-Glutaryldihydrolipoamide in the mitochondrion. 2-Oxoadipate:Lipoamde 2-Oxidoreductase (Decarboxylating And Acceptor-Succinylating) Lysine Degradation (EC 1.2.4.2), encoded by OGDH. PMID 10676873.
- CoA + S-Glutaryldihydrolipoamide => Glutaryl Coenzyme A + Dihydrolipoamide in the mitochondrion. Glutaryl Coenzyme A:Dihydrolipoamide S-Succinyltransferase Lysine Degradation (EC 2.3.1.61), encoded by DLST. PMID 9620315.
- H2O + NAD+ + Phenylacetaldehyde => 2 H+ + NADH + Phenylacetate in the mitochondrion. Phenylacetaldehyde:NAD+ Oxidoreductase Phenylalanine Metabolism Styrene Degradation (EC 1.2.1.5), encoded by ALDH3B1 or ALDH3A1 or ALDH3B2 or ALDH1A3. PMID 15230339.
- H2O + NADP+ + Phenylacetaldehyde => 2 H+ + NADPH + Phenylacetate in the mitochondrion. Aldehyde:NADP+ Oxidoreductase Phenylalanine Metabolism (EC 1.2.1.5), encoded by ALDH3B1 or ALDH3A1 or ALDH3B2 or ALDH1A3. PMID 17379813, 18621017.
- H2O + NAD+ + Gentisate Aldehyde <=> 2 H+ + NADH + 2,5-Dihydroxybenzoate in the cytosol. Gentisate Aldehyde:NAD+ Oxidoreductase Tyrosine Metabolism (EC 1.2.1.29), no gene assigned. PMID 11569919, 16143537.
- H2O + 4-Nitrophenyl-Phosphate <=> 4-Nitrophenolate + Orthophosphate in the extracellular space. 4-Nitrophenyl Phosphate Phosphohydrolase Gamma-Hexachlorocyclohexane Degradation (EC 3.1.3.41), encoded by ALPL. PMID 11797369, 1730777, 388794.
- Cytidine-5'-Triphosphate + D-Tagatofuranose 6-Phosphate <=> H+ + Cytidine-5'-DIphosphate + D-Tagatofuranose 1,6-Bisphosphate in the cytosol. CTP:D-Tagatose 6-Phosphate 1-Phosphotransferase (EC 2.7.1.11), encoded by PFKL. PMID 131802, 1810251, 193556, 2987258, 6091737.
- Iinosine-5'-Triphosphate + D-Tagatofuranose 6-Phosphate <=> H+ + Inosine-5'-Diphosphate + D-Tagatofuranose 1,6-Bisphosphate in the cytosol. ITP:D-Tagatose 6-Phosphate 1-Phosphotransferase (EC 2.7.1.11), encoded by PFKL. PMID 131802, 1810251.
- H2O + Galactosylglycerol <=> D-Galactose + Glycerol in the extracellular space. Galactosylglycerol Galactohydrolase (EC 3.2.1.23), encoded by GLA. PMID 3569296.
- H2O + NAD+ + 2-Methyl-3-Oxopropanoate <=> 2 H+ + NADH + Methylmalonate in the cytosol. (S)-Methylmalonate Semialdehyde:NAD+ Oxidoreductase Valine, Leucine And Isoleucine Degradation (EC 1.2.1.3), encoded by ALDH3A2 or ALDH2 or ALDH1B1 or ALDH9A1 or ALDH7A1. PMID 10947204, 10989432, 1527093, 16683190, 8120000, 8155713, 8634152, 9787093.
- H+ + L-Glutamate + L-3-Cyanoalanine => H2O + Gamma-Glutamyl-Beta-Cyanoalanine in the extracellular space. (5-Glutamyl)-Peptide:Amino-Acid 5-Glutamyltransferase Cyanoamino Acid Metabolism (EC 2.3.2.2), encoded by (GGT5 or GGT1 or GGTLC1 or GGT2P or LOC102724197 or GGT7 or GGT6) or ((GGT5 or GGT1 or GGTLC1 or GGT2P or LOC102724197 or GGT7 or GGT6) and GGTLC2). PMID 1968061.
- 2 H+ + L-Glutamate + L-3-Cyanoalanine => H2O + Gamma-Glutamyl-3-Aminopropiononitrile + CO2 in the extracellular space. (5-Glutamyl)-Peptide:Amino-Acid 5-Glutamyltransferase Cyanoamino Acid Metabolism (EC 2.3.2.2), encoded by (GGT5 or GGT1 or GGTLC1 or GGT2P or LOC102724197 or GGT7 or GGT6) or ((GGT5 or GGT1 or GGTLC1 or GGT2P or LOC102724197 or GGT7 or GGT6) and GGTLC2). PMID 1968061.
- H+ + 3-Methyl-2-Oxopentanoate + Lipoamide => CO2 + S-(2-Methylbutanoyl)-Dihydrolipoamide in the mitochondrion. (S)-3-Methyl-2-Oxopentanoate:[Dihydrolipoyllysine-Residue (2-Methylpropanoyl)Transferase] Lipoyllysine 2-Oxidoreductase (Decarboxylating, Acceptor-2-Methylpropanoylating) (EC 1.2.4.4), encoded by BCKDHA and BCKDHB and TMEM91. PMID 11839747, 12387880, 15576032.
- CoA + S-(2-Methylbutanoyl)-Dihydrolipoamide => 2-Methylbutanoyl Coenzyme A + Dihydrolipoamide in the mitochondrion. (S)-2-Methylbutanoyl Coenzyme A:Enzyme N6- (Dihydrolipoyl)Lysine S- (2-Methylbutanoyl)Transferase Valine, Leucine And Isoleucine Degradation (EC 2.3.1.168), encoded by DBT. PMID 1943690.
- 3 H2O + 7,8-Dihydroneopterin 3-Triphosphate <=> 2 H+ + 3 Orthophosphate + Dihydroneopterin in the extracellular space. 2-Amino-4-Hydroxy-6- (Erythro-1, 2, 3-Trihydroxypropyl) Dihydropteridine Triphosphate Phosphohydrolase (Alkaline Optimum) (EC 3.1.3.1), encoded by ALPL. PMID 1730777.
- H2O + Trans-Hexadec-2-Enoyl Coenzyme A => 3S-Hydroxyhexadecanoyl Coenzyme A in the mitochondrion. (S)-3-Hydroxyhexadecanoyl Coenzyme A Hydro-Lyase (EC 4.2.1.17), encoded by HADHA and EHHADH and ECHS1. PMID 8012501, 8188243.
- H2O + 3-Ketolactose => D-Glucose + 3-Keto-Beta-D-Galactose in the extracellular space. 3-Ketolactose Galactohydrolase (EC 3.2.1.23), encoded by GLB1. PMID 3109378.
- H2O + NAD+ + 3,4-Dihydroxymandelaldehyde <=> 2 H+ + NADH + 3,4-Dihydroxymandelate in the mitochondrion. 3, 4-Dihydroxymandelaldehyde:NAD+ Oxidoreductase Tyrosine Metabolism (EC 1.2.1.5), encoded by ALDH3B1 or ALDH3A1 or ALDH3B2 or ALDH1A3. PMID 10424772, 11958479, 3466164.
- H2O + NADP+ + 3,4-Dihydroxymandelaldehyde => 2 H+ + NADPH + 3,4-Dihydroxymandelate in the mitochondrion. 3, 4-Dihydroxymandelaldehyde:NADP+ Oxidoreductase Tyrosine Metabolism (EC 1.2.1.5), encoded by ALDH3B1 or ALDH3A1 or ALDH3B2 or ALDH1A3. PMID 11790142, 12604221.
- H2O + NAD+ + (4-Hydroxy-3-Methoxyphenyl)Acetaldehyde <=> 2 H+ + NADH + Homovanillate in the mitochondrion. 3-Methoxy-4-Hydroxyphenylacetaldehyde:NAD+ Oxidoreductase Tyrosine Metabolism (EC 1.2.1.5), encoded by ALDH3B1 or ALDH3A1 or ALDH3B2 or ALDH1A3. PMID 17379813, 18621017.
- H2O + NADP+ + (4-Hydroxy-3-Methoxyphenyl)Acetaldehyde => 2 H+ + NADPH + Homovanillate in the mitochondrion. 3-Methoxy-4-Hydroxyphenylacetaldehyde:NADP+ Oxidoreductase Tyrosine Metabolism (EC 1.2.1.5), encoded by ALDH3B1 or ALDH3A1 or ALDH3B2 or ALDH1A3. PMID 1898068.
- H2O + NAD+ + 3-Methoxy-4-Hydroxyphenylglycolaldehyde <=> 2 H+ + NADH + 3-Methoxy-4-Hydroxymandelate in the mitochondrion. 3-Methoxy-4-Hydroxyphenylglycolaldehyde:NAD+ Oxidoreductase Tyrosine Metabolism (EC 1.2.1.5), encoded by ALDH3B1 or ALDH3A1 or ALDH3B2 or ALDH1A3. PMID 17379813, 18621017.
- H2O + NADP+ + 3-Methoxy-4-Hydroxyphenylglycolaldehyde => 2 H+ + NADPH + 3-Methoxy-4-Hydroxymandelate in the mitochondrion. 3-Methoxy-4-Hydroxyphenylglycolaldehyde:NADP+ Oxidoreductase Tyrosine Metabolism (EC 1.2.1.5), encoded by ALDH3B1 or ALDH3A1 or ALDH3B2 or ALDH1A3. PMID 17379813, 18621017.
- 4 H+ + Uroporphyrinogeni <=> Coproporphyrinogen I + 4 CO2 in the extracellular space. Uroporphyrinogen I Carboxy-Lyase (EC 4.1.1.37), encoded by UROD. PMID 17360334.
- H2O + 3-Hydroxyisobutyryl Coenzyme A => H+ + CoA + 3-Hydroxy-2-Methylpropanoate in the mitochondrion. 3-Hydroxy-2-Methylpropanoyl Coenzyme A Hydrolase (EC 3.1.2.4), encoded by HIBCH. PMID 11580916, 8188708.
- H2O + Thiosulfate => 2 H+ + Sulfate + Hydrosulfide in the cytosol. Spontaneous Reaction (EC 1.5.1.20), no gene assigned. PMID 1119805, 2383427.
- Citrate => Acetate + Oxaloacetate in the mitochondrion. Citrate Oxaloacetate-Lyase ( (Pro-3S)-Ch2Coo- ->Acetate) (EC 4.1.3.6), no gene assigned. PMID 11741334.
- 2 Oxygen + H+ + NADPH + 14-Demethyllanosterol => 2 H2O + NADP+ + 4Alpha-Methylzymosterol-4-Carboxylate in the endoplasmic reticulum. Methylsterol Monooxygenase (EC 1.14.13.72), no gene assigned. PMID 14653780, 6299366, 7430141.
- 3 H+ + NADP+ + 3-Keto-4-Methylzymosterol <=> NADPH + 4Alpha-Methylzymosterol in the endoplasmic reticulum. Hydroxysteroid (17-Beta) Dehydrogenase 7 (EC 1.1.1.270), encoded by HSD17B7. PMID 10544267, 12732193, 12829805.
- D-Glucose + Glycogen, Structure 3 (Glycogenin-7[1,4-Glc]) => H2O + Glycogenin-G7G1 in the cytosol. Amylo-1, 6-Glucosidase, 4-Alpha-Glucanotransferase (EC 3.2.1.33), encoded by AGL. PMID 12133002, 4475632, 5810070.
- Glycogenin-G7G1 => Phosphorylase-Limit Dextrin (Glycogenin-1,6{4[1,4-Glc], 4[1,4-Glc]}) in the cytosol. Amylo-1, 6-Glucosidase, 4-Alpha-Glucanotransferase (EC 2.4.1.25), encoded by AGL. PMID 12133002, 4475632, 5810070.
- H2O + Gm1-Pool => D-Galactose + Gm2-Pool in the extracellular space. D-Galactosyl-N-Acetyl-D-Galactosaminyl- (N-Acetylneuraminyl)-D- Galactosyl-D-Glucosylceramide Galactohydrolase (EC 3.2.1.23), encoded by GLB1. PMID 12133002, 4475632, 5810070.
- Butanoyl Coenzyme A + Ubiquinone-10 => Crotonoyl Coenzyme A + Ubiquinol-10 in the mitochondrion. Acyl-CoA Oxidase (EC 1.3.3.6), encoded by ACOX3 or ACOX1. PMID 17603022, 1774065, 3597357, 6240978, 7876265.
- NADP+ + L-Gulonate <=> H+ + NADPH + D-Glucuronate in the cytosol. Alcohol Dehydrogenase (NADP+) (EC 1.1.1.2), encoded by AKR1A1. PMID 1748675.
- H2O + Gama-Cehc-Glucuronide <=> H+ + D-Glucuronate + Gama-Carboxyethyl-Hydroxychroman in the cytosol. Beta-Glucuronidase (EC 3.2.1.31), encoded by KL. PMID 10191290.
- Uridine-5'-Diphosphate-Glucuronate + Gama-Carboxyethyl-Hydroxychroman => Uridine Diphosphate + Gama-Cehc-Glucuronide in the cytosol. Glucuronosyltransferase (EC 2.4.1.17), encoded by UGT1A1. PMID 10191290.
- H2O + Alpha-Cehc-Glucuronide <=> H+ + D-Glucuronate + 3'-Carboxy-Alpha-Chromanol in the cytosol. Beta-Glucuronidase (EC 3.2.1.31), encoded by KL. PMID 10191290, 10690708, 11087858, 11818531.
- Uridine-5'-Diphosphate-Glucuronate + 3'-Carboxy-Alpha-Chromanol => Uridine Diphosphate + Alpha-Cehc-Glucuronide in the cytosol. Glucuronosyltransferase (EC 2.4.1.17), encoded by UGT1A1. PMID 10191290.
- H2O + Beta-Casomorphin <=> L-Isoleucine + Beta-Casomorphin (1-6) in the extracellular space. RE0936, encoded by ACE2. PMID 10969042, 11815627.
- H2O + Neocasomorphin <=> L-Isoleucine + Neocasomorphin (1-5) in the extracellular space. RE0937 (EC 3.1.6.2), encoded by ACE2. PMID 10969042, 11815627.
- H2O + Apelin-13 <=> L-Phenylalanine + Apelin (1-12) in the extracellular space. RE0938, encoded by ACE2. PMID 10969042, 11384769, 11815627.
- 2 H2O + Kinetensin <=> L-Leucine + L-Phenylalanine + Kinetensin 1-7 in the extracellular space. Chymase (EC 3.4.21.39), encoded by CMA1. PMID 1800960.
- H2O + Kinetensin <=> L-Leucine + Kinetensin 1-8 in the extracellular space. Carboxypeptidase A (EC 3.4.17.1), encoded by CPA1 or CPA2 or CPA6 or CPA5. PMID 1800960.
- H2O + Neuromedin N <=> L-Leucine + Neuromedin N (1-4) in the extracellular space. Carboxypeptidase A (EC 3.4.17.1), encoded by CPA1 or CPA2 or CPA6 or CPA5. PMID 1309362.
- 2 H2O + Kinetensin <=> L-Leucine + Kinetensin 1-3 + Kinetensin 4-8 in the extracellular space. Tryptase (EC 3.4.21.59), encoded by TPSAB1 or TPSB2 or TPSD1. PMID 1800960.
- 3 Hydrogen Peroxide + 2 Cyanosulfurous Acid Anion => 6 H+ + 2 H2O + 2 Sulfite + 2 Cyanate in the extracellular space. Peroxidase (EC 1.11.1.7), encoded by LPO. PMID 11013238.
- Hydrogen Cyanide + Thiosulfate <=> H+ + Sulfite + Thiocyanate in the mitochondrion. Thiosulfate Sulfurtransferase (EC 2.8.1.1), encoded by TST. PMID 1953758, 9070219.
- H2O + 2,3-Cyclic Uridine-5'-Monophosphate <=> H+ + 3-Uridine-5'-Monophosphate in the extracellular space. 2',3'-Cyclic-Nucleotide 3'-Phosphodiesterase (EC 3.1.4.37), encoded by CNP. PMID 12225906.
- S-Adenosyl-L-Methionine + N-Benzoylglycinate => H+ + S-Adenosyl-L-Homocysteine + O-Methylhippurate in the cytosol. Catechol O-Methyltransferase (EC 2.1.1.6), no gene assigned. PMID 4436409.
- S-Adenosyl-L-Methionine + Band Membrane Protein (Universal, Erythrocyte --> 2.1,3,4.1) <=> H+ + S-Adenosyl-L-Homocysteine + Band Membrane Protein (Methylated, Universal, Erythrocyte -> 2.1,3,4.1) in the cytosol. Band Membrane Protein-Methyltransferase, no gene assigned. PMID 21749716. taken from RBC model
- H+ + NADH + 5Alpha-Pregnane-3,20-Dione <=> NAD+ + Allopregnanolone in the cytosol. 3Alpha-Hydroxysteroid 3-Dehydrogenase (Si-Specific) (EC 1.1.1.50), no gene assigned. PMID 12416991.
- Oxygen + H+ + NADH + Allopregnanolone => H2O + NAD+ + 21-Hydroxyallopregnanolone in the cytosol. Steroid 21-Monooxygenase (EC 1.14.99.10), no gene assigned. PMID 12376740.
- H2O + N-Acetyl-Seryl-Aspartyl-Lysyl-Proline <=> N-Acetyl-Seryl-Aspartate + Lysyl-Proline in the extracellular space. Peptidyl-Dipeptidase A (EC 3.4.15.1), encoded by ACE or ACE2. PMID 11244003.
- H+ + Hypochlorous Acid + Nitrite <=> H2O + Nitryl Chloride in the extracellular space. Peroxidase (EC 1.11.1.7), encoded by LPO. PMID 9450756.
- H+ + NADPH + Dopaminochrome <=> NADP+ + Leukoaminochrome in the cytosol. NADPH:Quinone Reductase (EC 1.6.5.5), no gene assigned. PMID 9164836.
- H2O + Gama-Cehc-Glucuronide <=> H+ + D-Glucuronate + Gama-Carboxyethyl-Hydroxychroman in the extracellular space. Beta-Glucuronidase (EC 3.2.1.31), encoded by KL. PMID 10191290.
- H2O + Alpha-Cehc-Glucuronide <=> H+ + D-Glucuronate + 3'-Carboxy-Alpha-Chromanol in the extracellular space. Beta-Glucuronidase (EC 3.2.1.31), encoded by KL. PMID 10191290, 10690708, 11087858, 11818531.
- 3'-Phosphoadenylyl Sulfate + P-Cresol => Adenosine 3,5-Bismonophosphate + P-Cresol Sulfate in the cytosol. P-Cresol Sulfate Formation from P-Cresol, encoded by SULT1A1. PMID 19667173, 22306194. AH: p-cresol sulfate is a common mammalian-microbial co-metabolite that is formed from microbiota-derived p-cresol. Carried out by the same human cytosolic sulfotransferase SULT1A1 (gene ID 6817) that works on acetaminophen (also in hepatocytes).
- H2O + CO2 <=> H+ + Bicarbonate in the cytosol. Carboxylic Acid Dissociation (EC 4.2.1.1), encoded by CA3 or CA12 or CA13 or CA4 or CA7 or CA14 or CA7 or CA12 or CA1 or CA9 or CA2 or CA6. PMID 11101628, 11172051, 11676494, 14600151, 7574487.
- H+ + ATP + Propionate => Diphosphate + Propinol Adenylate in the cytosol. Propanoate:Coa Ligase (AMP-Forming) Ec:6.2.1.1 Ec:6.2.1.17 (EC 1.5.1.3), encoded by ACSS3 or ACSS2 or ACSS1. PMID 10843999, 1924964, 2009071, 2884217, 7341659.
- CoA + Propinol Adenylate => H+ + AMP + Propanoyl Coenzyme A in the cytosol. Propinol Adenylate:Coa Ligase (AMP-Forming) Ec:6.2.1.17 Ec:6.2.1.1, encoded by ACSS3 or ACSS2 or ACSS1. PMID 10843999, 1924964, 2009071, 2884217, 7341659.
- NADP+ + Isocitric Acid <=> H+ + NADPH + Oxalosuccinate in the cytosol. Isocitrate:NADP+ Oxidoreductase (Decarboxylating) Ec:1.1.1.42, encoded by IDH1 or IDH2. PMID 10521434, 16489927, 9866202.
- H+ + Oxalosuccinate => 2-Oxoglutarate + CO2 in the cytosol. Oxalosuccinate:NADP+ Oxidoreductase (Decarboxylating) Ec:1.1.1.42, encoded by IDH1. PMID 16489927, 9866202.
- H+ + Oxaloacetate => Pyruvate + CO2 in the cytosol. Oxaloacetate Decarboxylase (EC 1.1.1.38, 1.1.1.40, 4.1.1.3), no gene assigned.
- H2O + NAD+ + D-Glyceraldehyde <=> 2 H+ + NADH + D-Glycerate in the cytosol. D-Glyceraldehyde:NAD+ Oxidoreductase Ec:1.2.1.3, encoded by ALDH3A2 or ALDH2 or ALDH1B1 or ALDH9A1 or ALDH7A1. PMID 12705826, 170276, 6189823, 6285247, 8155713.
- ATP + D-Glycerate => H+ + ADP + 3-Phospho-D-Glycerate in the cytosol. ATP:(R)-Glycerate 3-Phosphotransferase Ec:2.7.1.31, encoded by GLYCTK. PMID 16753811, 216417, 2537226, 6252205.
- De-Fuc Form Of Pa6 (Wo Peptide Linkage) [cytosol] <=> De-Fuc Form Of Pa6 (Wo Peptide Linkage) [lysosome]. Transport of De-Fuc Form of Pa6, Lysosomal, no gene assigned.
- Carbonic Acid => H+ + Bicarbonate in the extracellular space. HMR 5409 (EC 3.1.1.13), no gene assigned.
- H+ + Bicarbonate <=> H2O + CO2 in the extracellular space. Carbonic Acid Hydro-Lyase (EC 4.2.1.1), encoded by CA12 or CA2 or CA9 or CA14 or CA6 or CA1 or CA4 or CA7 or CA8 or CA13. PMID 10938543, 11493685, 12713833, 12747791, 14640555, 17259996, 17504134, 17826101, 7011879, 7672338.
- H2O + Cocaine => H+ + Benzoate + Ecgoninium Methyl Ester in the cytosol. Carboxylesterase (EC 3.1.1.1, 3.1.1.84, 3.1.1.56), encoded by CES5A or CES3 or CES2 or CES1. KEGG R06728.
- H2O + Retinyl Palmitate => Hexadecanoate (N-C16:0) + Retinol in the extracellular space. HMR 9561, encoded by CLPS. PMID 10769148, 8017323.
- GTP + Erythro-5-Hydroxy-L-Lysine <=> GDP + 5-Phosphonooxy-L-Lysine in the cytosol. GTP:5-Hydroxy-L-Lysine O-Phosphotransferase (EC 2.7.1.81), encoded by HYKK. KEGG R03378.
- H2O + 5-Phosphonooxy-L-Lysine => Ammonium + Orthophosphate + L-Allysine in the cytosol. 5-Phosphonooxy-L-Lysine Phospho-Lyase (EC 4.2.3.134), encoded by PHYKPL. KEGG R10270.
- NADH + 2 Ferricytochrome B5 => H+ + NAD+ + 2 Ferrocytochrome B5 in the cytosol. NADH:Ferricytochrome-B5 Oxidoreductase (EC 1.6.2.2), encoded by CYB5R3 or CYB5R1 or CYB5R2. PMID 2500149, 6841358, 7294831, 8143727.
- Oxygen + 2 H+ + Palmitoyl Coenzyme A (N-C16:0 Coenzyme A) + 2 Ferrocytochrome B5 => 2 H2O + Palmitoleyl Coenzyme A + 2 Ferricytochrome B5 in the cytosol. Steroyl Coenzyme A, Hydrogen-Donor:Oxygen Oxidoreductase Polyunsaturated Fatty Acid Biosynthesis (EC 1.14.19.1), encoded by SCD or SCD5. PMID 15907797, 17530838, 18286258.
- Oxygen + 2 H+ + Stearoyl Coenzyme A (N-C18:0 Coenzyme A) + 2 Ferrocytochrome B5 => 2 H2O + Octadecenoyl Coenzyme A (N-C18:1 Coenzyme A) + 2 Ferricytochrome B5 in the cytosol. Steroyl Coenzyme A, Hydrogen-Donor:Oxygen Oxidoreductase Polyunsaturated Fatty Acid Biosynthesis (EC 1.14.19.1), encoded by SCD or SCD5. PMID 15907797, 17530838, 18286258.
- ATP + 4-Aminobutanoate + L-Histidine => 2 H+ + AMP + Diphosphate + Homocarnosine in the cytosol. L-Histidine:4-Aminobutanoate Ligase (AMP-Forming) (EC 6.3.2.11), encoded by CARNS1. PMID 448355, 487087.
- H2O + H+ + Homocarnosine => 4-Aminobutanoate + L-Histidine in the cytosol. Alpha-Aminobutyryl Histidine Hydrolase (EC 3.4.13.3), no gene assigned. PMID 2334521, 4026801.
- Cholesterol + Palmitoyl Coenzyme A (N-C16:0 Coenzyme A) => CoA + Cholest-5-En-3Beta-Yl Hexadecanoate in the endoplasmic reticulum. Sterol O-Acyltransferase (EC 2.3.1.26), encoded by SOAT1 or SOAT2. PMID 2760547, 7822296, 9242919.
- H2O + Cholest-5-En-3Beta-Yl Hexadecanoate => H+ + Cholesterol + Hexadecanoate (N-C16:0) in the endoplasmic reticulum. Sterol Esterase (EC 3.1.1.13), encoded by LIPA or CEL. PMID 11230747, 8112342.
- Cholesterol + Trans-Hexadec-2-Enoyl Coenzyme A => CoA + Cholest-5-En-3Beta-Yl (9Z-Hexadecenoate) in the endoplasmic reticulum. Sterol O-Acyltransferase (EC 2.3.1.26), encoded by SOAT1 or SOAT2. PMID 2760547, 7822296, 9242919.
- H2O + Cholest-5-En-3Beta-Yl (9Z-Hexadecenoate) => H+ + Cholesterol + Hexadecenoate (N-C16:1) in the endoplasmic reticulum. Sterol Esterase (EC 3.1.1.13), encoded by LIPA or CEL. PMID 11230747, 8112342.
- Cholesterol + Stearoyl Coenzyme A (N-C18:0 Coenzyme A) => CoA + Cholest-5-En-3Beta-Yl Octadecanoate in the endoplasmic reticulum. Sterol O-Acyltransferase (EC 2.3.1.26), encoded by SOAT1 or SOAT2. PMID 2760547, 7822296, 9242919.
- H2O + Cholest-5-En-3Beta-Yl Octadecanoate => H+ + Cholesterol + Octadecanoate (N-C18:0) in the endoplasmic reticulum. Sterol Esterase (EC 3.1.1.13), encoded by LIPA or CEL. PMID 11230747, 8112342.
- Cholesterol + Octadecenoyl Coenzyme A (N-C18:1 Coenzyme A) => CoA + Cholest-5-En-3B-Yl (9Z-Octadecenoate) in the endoplasmic reticulum. Sterol O-Acyltransferase (EC 2.3.1.26), encoded by SOAT1 or SOAT2. PMID 2760547, 7822296, 9242919.
- H2O + Cholest-5-En-3B-Yl (9Z-Octadecenoate) => H+ + Cholesterol + Octadecenoate (N-C18:1) in the endoplasmic reticulum. Sterol Esterase (EC 3.1.1.13), encoded by LIPA or CEL. PMID 11230747, 8112342.
- Cholesterol + Linoleic Coenzyme A => CoA + Cholest-5-En-3Beta-Yl (9Z,12Z-Octadecadienoate) in the endoplasmic reticulum. Sterol O-Acyltransferase (EC 2.3.1.26), encoded by SOAT1 or SOAT2. PMID 2760547, 7822296, 9242919.
- H2O + Cholest-5-En-3Beta-Yl (9Z,12Z-Octadecadienoate) => H+ + Cholesterol + Linoleate in the endoplasmic reticulum. Sterol Esterase (EC 3.1.1.13), encoded by LIPA or CEL. PMID 11230747, 8112342.
- Cholesterol + Gamma-Linolenoyl Coenzyme A => CoA + Cholest-5-En-3Beta-Yl (9Z,12Z,15Z-Octadecatrienoate) in the endoplasmic reticulum. Sterol O-Acyltransferase (EC 2.3.1.26), encoded by SOAT1 or SOAT2. PMID 2760547, 7822296, 9242919.
- H2O + Cholest-5-En-3Beta-Yl (9Z,12Z,15Z-Octadecatrienoate) => H+ + Cholesterol + Alpha-Linolenate in the endoplasmic reticulum. Sterol Esterase (EC 3.1.1.13), encoded by LIPA or CEL. PMID 11230747, 8112342.
- Cholesterol + Gamma-Linolenoyl Coenzyme A => CoA + Cholesterol-Ester-Gamma-Lin in the endoplasmic reticulum. Sterol O-Acyltransferase (EC 2.3.1.26), encoded by SOAT1 or SOAT2. PMID 2760547, 7822296, 9242919.
- H2O + Cholesterol-Ester-Gamma-Lin => H+ + Cholesterol + Gamma-Linolenate in the endoplasmic reticulum. Sterol Esterase (EC 3.1.1.13), encoded by LIPA or CEL. PMID 11230747, 8112342.
- Cholesterol + Arachidonoyl Coenzyme A => CoA + Cholest-5-En-3Beta-Yl (5Z,8Z,11Z,14Z-Eicosatetraenoate) in the endoplasmic reticulum. Sterol O-Acyltransferase (EC 2.3.1.26), encoded by SOAT1 or SOAT2. PMID 2760547, 7822296, 9242919.
- H2O + Cholest-5-En-3Beta-Yl (5Z,8Z,11Z,14Z-Eicosatetraenoate) => Arachidonate + H+ + Cholesterol in the endoplasmic reticulum. Sterol Esterase (EC 3.1.1.13), encoded by LIPA or CEL. PMID 11230747, 8112342.
Boundary reactions, extracellular space, both ways: 1-Phosphatidyl-1D-Myo-Inositol; (12S)-12-hydroxyheptadeca-5,8,10-trienoic acid (12S-HHT); 5-S-Glutathionyl-L-Dopa; 5-S-Cysteinylglycine Dopa; 5-S-Cysteinyldopa; Galactosyl Glucosyl Ceramide; Gibberellin A1; Ganglioside Gm1; N-Acetyl-Beta-D-Galactosaminyl-(1->4)-[Alpha-N-Acetylneuraminosyl-(2->3)]-Beta-D-Galactosyl-Beta-D-Glucosyl-(1<->1)-Ceramide Anion; Gm1B; Gd1B; Gt1B; Nicotinamide Adenine Dinucleotide - Reduced.

Subsystem: Miscellaneous